Biosynthesis of schizokinen in Leptolyngbya sp. PCC 7376

Organism: Leptolyngbya sp. PCC 7376 (NCBI taxon 111781)
Biosynthetic class: other
Locus: CP003946.1, positions 4615604-4627177. Evidence linking the locus to the compound: Heterologous expression
Annotation: completeness unknown, quality questionable.

Compounds
- schizokinen: C16H28N4O9, 420.4190 Da; SMILES CC(=O)N(O)CCCNC(=O)CC(O)(CC(=O)NCCCN(O)C(C)=O)C(=O)O; bioactivity: siderophore; structure evidence: MS/MS [doi:10.1128/aem.02373-21]; NMR [doi:10.1128/aem.02373-21]; database ids pubchem:3082425, cyanometdb:CyanoMetDB_1678, npatlas:NPA027582

Genes, in cluster order
- lidA (Lepto7376_4147, AFY40272.1): diaminobutyrate aminotransferase apoenzyme. predicted role: biosynthetic, additional; domain order Aminotran_3; EC 2.6.1.76
- lidB (Lepto7376_4148, AFY40273.1): L-2,4-diaminobutyrate decarboxylase. predicted role: biosynthetic, additional; domain order Beta_elim_lyase; EC 4.1.1.86
- lidC (Lepto7376_4149, AFY40274.1): IucA/IucC family protein. predicted role: biosynthetic; domains IucA_IucC
- lidD (Lepto7376_4150, AFY40275.1): IucB family siderophore biosynthesis protein. predicted role: biosynthetic, additional
- lidE (Lepto7376_4151, AFY40276.1): L-lysine 6-monooxygenase (NADPH). predicted role: biosynthetic, additional; EC 1.14.13.59
- lidF (Lepto7376_4152, AFY40277.1): major facilitator superfamily MFS_1. predicted role: transport
- lidG (Lepto7376_4153, AFY40278.1): IucA/IucC family protein. predicted role: biosynthetic; domains IucA_IucC
- lidH (Lepto7376_4154, AFY40279.1): esterase/lipase. predicted role: biosynthetic, additional; domains Peptidase_S9

References: PMID 35285240, doi:10.1128/aem.02373-21, doi:10.1016/0162-0134(84)85018-7